2-hydroxy-6-(1H-indol-3-yl)-5-(3-methylbut-2-en-1-yl)-3-[2-(2-methylbut-3-en-2-yl)-1H-indol-3-yl]-1,4-benzoquinone (cpd34579) in ModelSEED biochemistry

formula C32H30N2O3, charge 0, mass 490.601; SMILES C=CC(C)(C)c1[nH]c2ccccc2c1-c1c(O)c(O)c(-c2c[nH]c3ccccc23)c(O)c1C=CC(=C)C; InChIKey MNAABNBTHSBBNL-UHFFFAOYSA-N

Synonyms: terrequinone A

MetaCyc CPD-16846

Formed in:
- DMAPP + ochrindole D => PPi + 2-hydroxy-6-(1H-indol-3-yl)-5-(3-methylbut-2-en-1-yl)-3-[2-(2-methylbut-3-en-2-yl)-1H-indol-3-yl]-1,4-benzoquinone (rxn42947)
Consumed in:
- 2-hydroxy-6-(1H-indol-3-yl)-5-(3-methylbut-2-en-1-yl)-3-[2-(2-methylbut-3-en-2-yl)-1H-indol-3-yl]-1,4-benzoquinone => asterriquinone C1 (rxn44972)